Organism: Drosophila melanogaster

Components:
Dcr-2 (Endoribonuclease Dcr-2, UniProt A1ZAW0)
loqs (Protein Loquacious, UniProt Q9VJY9)
AGO2 (Protein argonaute-2, UniProt Q9VUQ5)

Comment: PSI-XML 2.5 interaction id 6122
EC: 3.1.26
Evidence: biological system reconstruction evidence based on paralogy evidence used in manual assertion (ECO:0005546)
References: PMID 29040648

Complex: siRNA RISC-loading complex, loqs variant
Complex Portal accession: CPX-2732
Also called: Short interfering RNA-RNA-induced silencing complex loading complex

Endoribonclease complex that has dicing, slicing, guide-strand selection, and AGO2-loading activities.The complex binds asymmetrically to duplex siRNAs, selecting one strand of exogenous siRNAs according to the relative thermodynamic stability of base-pairing at either end and loading it onto AGO2 to form RNA-induced silencing complexes (RISCs). The siRNA is processed into 21 nucleotide siRNA duplexes with 2 nucleotide 3′-overhangs by the RNase III family enzyme Dicer.

Gene Ontology: siRNA binding (GO:0035197); endoribonuclease activity, cleaving siRNA-paired mRNA (GO:0070551); RISC-loading complex (GO:0070578); small RNA loading onto RISC (GO:0070922)